EC 4.3.1.19: threonine ammonia-lyase (BRENDA) (part 1 of 3)
Reaction: L-threonine = 2-oxobutanoate + NH3
Class: Lyases > Carbon-nitrogen lyases > Ammonia-lyases
Synonyms: L-threonine dehydratase, threonine dehydrase, L-threonine deaminase, L-TDH, TD, EC 4.2.1.16, TDH, Threonine deaminase, TH, ilvA, tdcB, threonine dehydratase, threonine dehydratase/deaminase, threonine ammonia-lyase, OMR1, TD1, SlTD1, TD2, SlTD2, pTD2, GSU0486, Thr ammonia-lyase, threonine deaminase/dehydratase, CgBTD1, sp0454, CgCTD, EcCTD, SaCTD, SgBTD1, BsBTD1, EcBTD2, PpBTD2, SaBTD1, L-TD, FgIlv1, MSMEG3183
BRENDA pathways: purine metabolism; serine metabolism; threonine metabolism
KEGG pathways: Biosynthesis of secondary metabolites; Glycine, serine and threonine metabolism; Valine, leucine and isoleucine biosynthesis
MetaCyc pathways: L-isoleucine biosynthesis I (from threonine); L-methionine degradation II; L-threonine degradation I; L-threonine degradation V; hypoglycin biosynthesis

Protein in Escherichia coli: biodegradative threonine dehydratase; ATCC 14948 [Kim 1982]; studied in [Saeki 1977, Shizuta 1976, Grimminger 1973, Park 1979, Guillouet 2001, Ebmeier 2004, Chen 2013, Yu 2013]; biosynthetic threonine deaminase [Koerner 1975, Kagan 1975, Eisenstein 1991, Gallagher 1998, Eisenstein 1995]; a genetically derepressed mutant strain of Escherichia coli K12; the enzyme exists in two distinct catalytically active species: a tetramer sensitive to L-Ile inhibition and a dimer insensitive to L-Ile inhibition; biosynthetic threonine deaminase [Calhoun 1973]; regulatory mutant CU18 [Calhoun 1974]; biodegradative threonine dehydratase [Guillouet 1999]; ilvA mutant encoding an enzyme that is resistant to feedback inhibition by L-Ile [Hashiguchi 1997]; ilvA (P04968) [Wang 2018]
Natural substrates and products in Escherichia coli: L-Thr -> ? (first reaction of the Ile pathway) [Guillouet 1999]; L-threonine -> 2-oxobutanoate + NH3 [Guillouet 2001, Ebmeier 2004, Wang 2018]
Substrates and products in Escherichia coli: L-threonine -> 2-oxobutanoate + NH3 [Kim 1982, Saeki 1977, Shizuta 1976, Koerner 1975, Kagan 1975, Calhoun 1973, Calhoun 1974, Grimminger 1973, Park 1979, Eisenstein 1991, Guillouet 1999, Hashiguchi 1997, Gallagher 1998, Eisenstein 1995, Yu 2013]; L-Ser -> pyruvate + NH3 [Shizuta 1976]
Cofactors in Escherichia coli: ADP (no stimulation by ADP) [Kim 1982]; pyridoxal 5'-phosphate (cofactor) [Kim 1982, Shizuta 1976, Calhoun 1973, Eisenstein 1991]; pyridoxal 5'-phosphate (contains 2 mol of pyridoxal 5'-phosphate per mol of enzyme) [Kim 1982, Koerner 1975]; AMP (activates) [Shizuta 1976]; pyridoxal 5'-phosphate (contains 4 mol of pyridoxal 5'-phosphate per mol of enzyme) [Shizuta 1976]; pyridoxal 5'-phosphate (enzyme contains 1 mol of pyridoxal 5'-phosphate per 56000 Da subunit) [Eisenstein 1991]; pyridoxal 5'-phosphate (required) [Eisenstein 1995]
Activators (+) in Escherichia coli: L-Val (activates) [Eisenstein 1991, Eisenstein 1995]
Inhibitors (-) in Escherichia coli: pyruvate (uncompetitive inhibition and substrate inhibition with respect to L-Thr, noncompetitive inhibition with respect to AMP) [Kim 1982]; Ile (competitive allosteric inhibitor, the enzyme exists in two distinct catalytically active species: a tetramer sensitive to L-Ile inhibition and a dimer insensitive to L-Ile inhibition) [Calhoun 1973]; Ile (0.5 mM, wild type enzyme is completely inhibited at both pH 8.0 and pH 6.5, the mutant enzyme is sensitive only at pH 6.5. In contrast to the wild type enzyme 1 mM Val does not reverse L-Ile inhibition of the mutant enzyme) [Calhoun 1974]; pyruvate [Park 1979]; Ile (negative allosteric effector) [Eisenstein 1991]; Ile (biodegradative enzyme is feedback-resistant) [Guillouet 1999]; Ile [Eisenstein 1995]; isoleucine (feedback inhibition) [Ebmeier 2004]; Ile (inhibition of isoleucine can be reversed by valine) [Chen 2013]
IC50 in Escherichia coli: 0.009 mM for Ile (pH 7.5, 30°C, mutant E442A) [Chen 2013]; 0.037 mM for Ile (pH 7.5, 30°C, mutant G350E) [Chen 2013]; 0.067 mM for Ile (pH 7.5, 30°C, wild-type) [Chen 2013]; 0.162 mM for Ile (pH 7.5, 30°C, mutant G445E) [Chen 2013]; 2.32 mM for Ile (pH 7.5, 30°C, mutant F352A) [Chen 2013]; 2.86 mM for Ile (pH 7.5, 30°C, mutant E347F) [Chen 2013]; 3.27 mM for Ile (pH 7.5, 30°C, mutant I460F) [Chen 2013]; 6.99 mM for Ile (pH 7.5, 30°C, mutant R362F) [Chen 2013]
KM in Escherichia coli: 70 mM for L-Thr (without AMP) [Kim 1982]; 5 mM for L-Ser (in presence of AMP) [Shizuta 1976]; 11 mM for L-Thr (in presence of AMP) [Shizuta 1976]; 40 mM for L-Ser (in absence of AMP) [Shizuta 1976]; 91 mM for L-Thr (in absence of AMP) [Shizuta 1976]; 3-3.5 mM for L-threonine (pH 7.5, 30°C, mutant enzyme G323D/R449C) [Wang 2018]; 14.5 mM for L-threonine (pH 7.5, 30°C, wild-type enzyme) [Wang 2018]; 26.2 mM for L-threonine (pH 7.5, 30°C, mutant enzyme G323D/F510L/T344A) [Wang 2018]; 26.4 mM for L-threonine (pH 7.5, 30°C, mutant enzyme G323D/F510L) [Wang 2018]; 26.9 mM for L-threonine (pH 7.5, 30°C, mutant enzyme G323D/F510L/T344A/R449C) [Wang 2018]; 27.1 mM for L-threonine (pH 7.5, 30°C, mutant enzyme G323D/F510L/R449C) [Wang 2018]; 28.3 mM for L-threonine (pH 7.5, 30°C, mutant enzyme F510L) [Wang 2018]; 30.1 mM for L-threonine (pH 7.5, 30°C, mutant enzyme A14T/G323D) [Wang 2018]; 32.5 mM for L-threonine (pH 7.5, 30°C, mutant enzyme A14T) [Wang 2018]; 32.8 mM for L-threonine (pH 7.5, 30°C, mutant enzyme R449C) [Wang 2018]; 33.3 mM for L-threonine (pH 7.5, 30°C, mutant enzyme T344A) [Wang 2018]; 33.6 mM for L-threonine (pH 7.5, 30°C, mutant enzyme G323D) [Wang 2018]; 33.7 mM for L-threonine (pH 7.5, 30°C, mutant enzyme G323D/T344A) [Wang 2018]
kcat in Escherichia coli: 1230 s-1 for L-threonine (pH 7.5, 30°C, mutant enzyme F510L) [Wang 2018]; 1256 s-1 for L-threonine (pH 7.5, 30°C, mutant enzyme T344A) [Wang 2018]; 1261 s-1 for L-threonine (pH 7.5, 30°C, mutant enzyme A14T) [Wang 2018]; 1273 s-1 for L-threonine (pH 7.5, 30°C, mutant enzyme R449C) [Wang 2018]; 1283 s-1 for L-threonine (pH 7.5, 30°C, mutant enzyme G323D/F510L) [Wang 2018]; 1298 s-1 for L-threonine (pH 7.5, 30°C, mutant enzyme G323D/F510L/R449C) [Wang 2018]; 1301 s-1 for L-threonine (pH 7.5, 30°C, mutant enzyme G323D/F510L/T344A/R449C) [Wang 2018]; 1309 s-1 for L-threonine (pH 7.5, 30°C, mutant enzyme G323D/F510L/T344A) [Wang 2018]; 1312 s-1 for L-threonine (pH 7.5, 30°C, mutant enzyme G323D/R449C) [Wang 2018]; 1369 s-1 for L-threonine (pH 7.5, 30°C, mutant enzyme A14T/G323D) [Wang 2018]; 1394 s-1 for L-threonine (pH 7.5, 30°C, mutant enzyme G323D/T344A) [Wang 2018]; 1398 s-1 for L-threonine (pH 7.5, 30°C, mutant enzyme G323D) [Wang 2018]; 1414 s-1 for L-threonine (pH 7.5, 30°C, wild-type enzyme) [Wang 2018]
Specific activity in Escherichia coli: 230 µmol/min/mg [Koerner 1975, Grimminger 1973]; 36.5 µmol/min/mg [Kagan 1975]; 210 µmol/min/mg [Calhoun 1973, Eisenstein 1991]; 9900 µmol/min/mg (pH 8, 22°C) [Yu 2013]; 171000 µmol/min/mg (pH 8, 22°C) [Yu 2013]; 68.5 µmol/min/mg (pH 7.5, 30°C, mutant enzyme A14T) [Wang 2018]; 77.4 µmol/min/mg (pH 7.5, 30°C, mutant enzyme T344A) [Wang 2018]; 78.8 µmol/min/mg (pH 7.5, 30°C, mutant enzyme F510L) [Wang 2018]; 89.5 µmol/min/mg (pH 7.5, 30°C, mutant enzyme R449C) [Wang 2018]; 99.4 µmol/min/mg (pH 7.5, 30°C, mutant enzyme G323D/F510L) [Wang 2018]; 99.5 µmol/min/mg (pH 7.5, 30°C, mutant enzyme G323D/F510L/T344A) [Wang 2018]; 99.5 µmol/min/mg (pH 7.5, 30°C, mutant enzyme G323D/F510L/T344A/R449C) [Wang 2018]; 99.5 µmol/min/mg (pH 7.5, 30°C, mutant enzyme G323D/T344A) [Wang 2018]; 100.2 µmol/min/mg (pH 7.5, 30°C, mutant enzyme G323D/R449C) [Wang 2018]; 100.4 µmol/min/mg (pH 7.5, 30°C, mutant enzyme A14T/G323D) [Wang 2018]; 101 µmol/min/mg (pH 7.5, 30°C, mutant enzyme G323D/F510L/R449C) [Wang 2018]; 104.6 µmol/min/mg (pH 7.5, 30°C, mutant enzyme G323D) [Wang 2018]; 108 µmol/min/mg (pH 7.5, 30°C, wild-type enzyme) [Wang 2018]
Variants in Escherichia coli: the enzyme from the regulatory mutant CU18 is indistinguishable from the wild type enzyme in molecular weight and subunit composition [Calhoun 1974]; E347F (mutation decreases the K0.5 values of Thr without significant change of the n(H) value compared to wild-type. Mutant is strongly feedback-resistant to Ile compared to the wild-type enzyme. IC50 (Ile) is increased compared to wild-type) [Chen 2013]; E442A (mutation increases the K0.5 value of Thr and n(H) value, comparing to those of the wild-type enzyme. IC50 (Ile) is decreased compared to wild-type) [Chen 2013]; F352A (mutation decreases the K0.5 values of Thr without significant change of the n(H) value compared to wild-type. Mutant is strongly feedback-resistant to Ile compared to the wild-type enzyme. IC50 (Ile) is increased compared to wild-type) [Chen 2013]; F352A/I460F (double mutant is more resistant to Ile inhibition than any single site mutant. Double mutations retains more than 85% activity even at 10 mM Ile) [Chen 2013]; F352A/R362F (mutant shows both higher activity and stronger resistance to Ile inhibition compared to wild-type mice. Overexpression of mutant in Escherichia coli JW3591 significantly increases the production of ketobutyrate and Ile in comparison to the reference strains overexpressing wild-type) [Chen 2013]; G350E (mutation increases the K0.5 value of Thr and n(H) value, comparing to those of the wild-type enzyme. IC50 (Ile) is decreased compared to wild-type) [Chen 2013]; G445E (mutation G445E increased the K0.5 value of Thr without change of n(H) value compared to wild-type. IC50 (Ile) is slightly increased compared to wild-type) [Chen 2013]; I460F (mutation decreases the K0.5 values of Thr without significant change of the n(H) value compared to wild-type. Mutant is strongly feedback-resistant to Ile compared to the wild-type enzyme. IC50 (Ile) is increased compared to wild-type) [Chen 2013]; I460F/R362F (double mutant is more resistant to Ile inhibition than any single site mutant. Double mutations retains more than 85% activity even at 10 mM Ile) [Chen 2013]; R362F (mutation decreases the K0.5 values of Thr without significant change of the n(H) value compared to wild-type. Mutant is strongly feedback-resistant to Ile compared to the wild-type enzyme. IC50 (Ile) is increased compared to wild-type) [Chen 2013]; Y369L (mutant shows an 91fold increased IC50 (Ile) value compared to wild-type) [Chen 2013]; A14T (the mutant enzyme shows higher thermostability than wild-type enzyme without considerable loss in activity) [Wang 2018]
Variants in Escherichia coli: F510L (mutant enzyme with greater thermostability compared to wild-type enzyme) [Wang 2018]; G323D (mutant enzyme with greater thermostability compared to wild-type enzyme) [Wang 2018]; G323D/F510L/T344A (the half-life of mutant enzyme at 42°C increases from 10 to 210 min, a 20fold increase compared to the wild-type enzyme, and the temperature at which the activity of the enzyme decreases by 50% in 15 min increases from 39 to 53°C) [Wang 2018]; R449C (the mutant enzyme shows higher thermostability than wild-type enzyme without considerable loss in activity) [Wang 2018]; T344A (the mutant enzyme shows higher thermostability than wild-type enzyme without considerable loss in activity) [Wang 2018]
Subunits in Escherichia coli: tetramer (x * 38000, SDS-PAGE) [Kim 1982, Saeki 1977]; tetramer (4 * 50000, SDS-PAGE) [Koerner 1975, Grimminger 1973]; tetramer (4 * 57000, SDS-PAGE) [Kagan 1975]; tetramer (4 * 53000, the enzyme exists in two distinct catalytically active species: a tetramer sensitive to L-Ile inhibition and a dimer insensitive to L-Ile inhibition, SDS-PAGE) [Calhoun 1973]; tetramer (4 * 49800, equilibrium sedimentation of the enzyme dialyzed against 6 M guanidine hydrochloride) [Calhoun 1974]; tetramer (4 * 56000, SDS-PAGE) [Eisenstein 1991]
Molecular weight in Escherichia coli: 38000 Da (x * 38000, SDS-PAGE) [Kim 1982, Saeki 1977]; 147000 Da (sedimentation equilibrium ultracentrifugation) [Saeki 1977, Shizuta 1976]; 50000 Da (4 * 50000, SDS-PAGE) [Koerner 1975, Grimminger 1973]; 214000 Da (meniscus depletion equilibrium sedimentation, analytical ultracentrifugation) [Koerner 1975]; 57000 Da (4 * 57000, SDS-PAGE) [Kagan 1975]; 53000 Da (4 * 53000, the enzyme exists in two distinct catalytically active species: a tetramer sensitive to L-Ile inhibition and a dimer insensitive to L-Ile inhibition, SDS-PAGE) [Calhoun 1973]; 203800 Da (sedimentation equilibrium experiments) [Calhoun 1973]; 49800 Da (4 * 49800, equilibrium sedimentation of the enzyme dialyzed against 6 M guanidine hydrochloride) [Calhoun 1974]; 201000 Da (equilibrium sedimentation) [Calhoun 1974]; 190000 Da (density gradient centrifugation) [Grimminger 1973]; 210000 Da (meniscus depletion sedimentation equilibrium) [Grimminger 1973]; 56000 Da (4 * 56000, SDS-PAGE) [Eisenstein 1991]; 35200 Da [Yu 2013]; 56100 Da [Yu 2013]
pH optimum in Escherichia coli: 7.4-9.2 (in presence of AMP) [Shizuta 1976]; 9-9.8 (in absence of AMP) [Shizuta 1976]; 9.4-9.6 [Kagan 1975]; 7.5 (assay at) [Chen 2013]; 8 (assay at) [Yu 2013]
Temperature optimum in Escherichia coli: 30 °C (assay at) [Chen 2013]; 22 °C (assay at) [Yu 2013]
Thermal stability in Escherichia coli: 43 °C (T50: 43°C) [Yu 2013]; 39 °C (15 min, 50% loss of activity, wild-type enzyme) [Wang 2018]; 41 °C (15 min, 50% loss of activity, mutant enzyme A14T) [Wang 2018]; 41.2 °C (15 min, 50% loss of activity, mutant enzyme R449C) [Wang 2018]; 42 °C (15 min, 50% loss of activity, mutant enzyme T344A) [Wang 2018]; 42 °C (half-life: 10 min (wild-type enzyme), 210 min (mutant enzyme G323D/F510L/T344A), 14 min (mutant enzyme A14T), 19 min (mutant enzyme T344A), 15 min (mutant enzyme R449C), 57 min (mutant enzyme G323D), 44 min (mutant enzyme F510L), 54 min (mutant enzyme A14T/G323D and mutant enzyme G323D/R449C), 61 min (mutant enzyme G323D/T344A), 201 min (mutant enzyme G323D/F510L), 200 min (mutant enzyme G323D/F510L/R449C), 211 min (mutant enzyme G323D/F510L/T344A/R449C)) [Wang 2018]; 44.8 °C (15 min, 50% loss of activity, mutant enzyme F510L) [Wang 2018]; 46 °C (15 min, 50% loss of activity, mutant enzyme A14T/G323D) [Wang 2018]; 46 °C (15 min, 50% loss of activity, mutant enzyme G323D/R449C) [Wang 2018]; 46.2 °C (15 min, 50% loss of activity, mutant enzyme G323D) [Wang 2018]; 47.1 °C (15 min, 50% loss of activity, mutant enzyme G323D/T344A) [Wang 2018]; 52.4 °C (15 min, 50% loss of activity, mutant enzyme G323D/F510L/R449C) [Wang 2018]; 52.5 °C (15 min, 50% loss of activity, mutant enzyme G323D/F510L) [Wang 2018]; 53 °C (15 min, 50% loss of activity, mutant enzyme G323D/F510L/T344A) [Wang 2018]
Storage in Escherichia coli: -20°C, 50% loss of activity after 3 weeks [Koerner 1975]; -20°C, no loss of activity after several weeks [Grimminger 1973]
Crystal structure in Escherichia coli: crystal structure at 2.8 A resolution [Gallagher 1998]
Cloning in Escherichia coli: expression in Brevibacterium flavum [Eisenstein 1991, Guillouet 1999, Hashiguchi 1997]; expression in Corynebacterium glutamicum [Guillouet 1999]; expression of tdcB in Corynebacterium glutamicum ATCC 21799 [Guillouet 2001]; ilvA expression in Nicotiana tabaccum is effectively utilized as a selectable marker gene to identify tobacco transformants when coupled with L-O-methylthreonine as the selction agent [Ebmeier 2004]; expressed in Escherichia coli as a His-tagged fusion protein [Chen 2013, Yu 2013]; expression of the mutant enzyme G323D/F510L/T344A in Escherichia coli BL21(DE3) [Wang 2018]
Purification in Escherichia coli: using Ni-NTA chromatography [Yu 2013]
Application in Escherichia coli: synthesis (the mutant L-threonine deaminase G323D/F510L/T344A together with thermostable L-leucine dehydrogenase from Bacillus sphaericus DSM730 and formate dehydrogenase from Candida boidinii constitute a one-pot system for biosynthesis of L-2-aminobutyric acid) [Wang 2018]
Names used in Escherichia coli: tdcB [Guillouet 2001]; ilvA [Ebmeier 2004]; TD [Ebmeier 2004]; Threonine deaminase [Ebmeier 2004, Chen 2013]; EcBTD2 [Yu 2013]; EcCTD [Yu 2013]; threonine dehydratase [Yu 2013]; L-TD [Wang 2018]; L-threonine deaminase [Wang 2018]

Protein in Arabidopsis thaliana: studied in [Wessel 2000, Halgand 2002, Garcia 2004, Joshi 2006, Joshi 2010]
Natural substrates and products in Arabidopsis thaliana: L-threonine -> 2-oxobutanoate + NH3 [Wessel 2000, Halgand 2002, Joshi 2006]
Cofactors in Arabidopsis thaliana: pyridoxal 5'-phosphate (1 mol per monomer) [Wessel 2000]; pyridoxal 5'-phosphate (1 molecule per monomer) [Halgand 2002]
Metals and ions in Arabidopsis thaliana: K+ (3fold increase in activity, half-maximal activation at 3.1 mM) [Wessel 2000]; Li+ (2.8fold increase in activity) [Wessel 2000]; Na+ (1.7fold increase in activity) [Wessel 2000]
Activators (+) in Arabidopsis thaliana: isoleucine (activation below 0.01 mM, strong inhibition above, 50% inhibition at 0.064 mM) [Wessel 2000]; NH4+ (2.1fold increase in activity) [Wessel 2000]; threonine aldolase mutations increase substrate availability for threonine deaminase [Joshi 2006]
Inhibitors (-) in Arabidopsis thaliana: Ca2+ [Wessel 2000]; isoleucine (activation below 0.01 mM, strong inhibition above, 50% inhibition at 0.064 mM, inhibition can be reversed by valine) [Wessel 2000]; Mg2+ [Wessel 2000]; isoleucine (allosteric effector inducing dimerization, inhibition is reversed by high concentrations of valine) [Halgand 2002]; L-isoleucine (at 1 mM the transgenic lines containing omr1-1, omr1-5, and omr1-8 have 85% activity, while the transgenic line containing omr1-7 has 70% activity, the wild-type has 20% activity) [Garcia 2004]; feedback-inhibition of threonine deaminase by branched-chain amino acids [Joshi 2010]
Specific activity in Arabidopsis thaliana: 400 µmol/min/mg (recombinant threonine deaminase) [Wessel 2000]
Function in Arabidopsis thaliana: malfunction (reduced threoinine deaminase causes severe growth defects) [Joshi 2010]; metabolism (involved in methionine metabolism, plays a predominant role in isoleucine synthesis) [Joshi 2010]
Expression in Arabidopsis thaliana: up-regulated (induced transcription in response to osmotic stress) [Joshi 2010]
Localisation in Arabidopsis thaliana: plastid [Joshi 2010]
Source tissue in Arabidopsis thaliana: seed [Joshi 2006]; seedling [Joshi 2006]
Variants in Arabidopsis thaliana: Y449L (concentration of isoleucine needed to reach 50% inhibition increases by a factor 45, two different effector-binding sites are constituted in part by Y449 and Y543) [Wessel 2000]; Y543L (concentration of isoleucine needed to reach 50% inhibition increases by a factor 38, two different effector-binding sites are constituted in part by Y449 and Y543) [Wessel 2000]; E520A (omr1-7 allele, tolerates high concentrations of L-O-methylthreonine) [Garcia 2004]; H542L (omr1-8 allele, tolerates high concentrations of L-O-methylthreonine) [Garcia 2004]; R499C (omr1-5 allele, tolerates high concentrations of L-O-methylthreonine) [Garcia 2004]; R499C/R544H (omr1-1 allele, tolerates high concentrations of L-O-methylthreonine) [Garcia 2004]
Subunits in Arabidopsis thaliana: tetramer (4 * 59800, SDS-PAGE) [Wessel 2000]; dimer (2 * 59567, mass spectrometry, addition of isoleucine induces dimerization, tetrmerization is restored by addition of high valine concentration) [Halgand 2002]; tetramer (4 * 59567, mass spectrometry) [Halgand 2002]
Molecular weight in Arabidopsis thaliana: 59800 Da (4 * 59800, SDS-PAGE) [Wessel 2000]; 59567 Da (2 * 59567, mass spectrometry, addition of isoleucine induces dimerization, tetrmerization is restored by addition of high valine concentration) [Halgand 2002]; 59567 Da (4 * 59567, mass spectrometry) [Halgand 2002]; 140000 Da (native PAGE, in the presence of the allosteric effector isoleucine) [Halgand 2002]; 268000 Da (native PAGE, in the absence of allosteric effector) [Halgand 2002]
pH optimum in Arabidopsis thaliana: 8 [Wessel 2000]
Cloning in Arabidopsis thaliana: expression in Escherichia coli [Wessel 2000, Halgand 2002]
Purification in Arabidopsis thaliana: recombinant threonine deaminase [Wessel 2000, Halgand 2002]
Application in Arabidopsis thaliana: molecular biology (in contrast to the wild-type, all four transgenic TD lines are able to tolerate high concentrations of L-O-methylthreonine. This illustrates the potential use of these mutant omr genes as dominant selectable markers in plant transformation) [Garcia 2004]
Names used in Arabidopsis thaliana: TD [Wessel 2000, Halgand 2002, Garcia 2004]; Threonine deaminase [Halgand 2002, Joshi 2006]; threonine dehydratase/deaminase [Garcia 2004]; OMR1 [Joshi 2006]; threonine deaminase/dehydratase [Joshi 2010]

Protein in Salmonella enterica subsp. enterica serovar Typhimurium: biodegradative threonine dehydratase [Kim 1982, Luginbuhl 1974]; mutant with an activator site-deficient enzyme form [Burns 1979]; studied in [Simanshu 2006a, Simanshu 2006b]
Natural substrates and products in Salmonella enterica subsp. enterica serovar Typhimurium: L-Thr -> ? (the enzyme is formed under anaerobic conditions, the enzyme is induced by L-Ser and L-Thr, cAMP is required for the synthesis of the enzyme) [Luginbuhl 1974]; L-threonine -> 2-oxobutanoate + NH3 [Simanshu 2006a, Simanshu 2006b]
Substrates and products in Salmonella enterica subsp. enterica serovar Typhimurium: L-threonine -> 2-oxobutanoate + NH3 [Kim 1982, Luginbuhl 1974, Burns 1979]; L-Ser -> pyruvate + NH3 [Burns 1979]
Cofactors in Salmonella enterica subsp. enterica serovar Typhimurium: ADP (stimulation) [Kim 1982]; pyridoxal 5'-phosphate (cofactor) [Kim 1982]; pyridoxal 5'-phosphate (contains 2 mol of pyridoxal 5'-phosphate per mol of enzyme) [Kim 1982]; pyridoxal 5'-phosphate [Simanshu 2006a, Simanshu 2006b]
Activators (+) in Salmonella enterica subsp. enterica serovar Typhimurium: AMP [Simanshu 2006b]; CMP [Simanshu 2006b]
Inhibitors (-) in Salmonella enterica subsp. enterica serovar Typhimurium: pyruvate (noncompetitive inhibition with respect to L-Thr, mixed type inhibition with respect to AMP) [Kim 1982]
KM in Salmonella enterica subsp. enterica serovar Typhimurium: 3 mM for L-Thr (with AMP) [Kim 1982]; 8 mM for L-Thr (with AMP) [Kim 1982]; 125 mM for L-Thr (without AMP) [Kim 1982]; 4.5 mM for L-Thr (wild type enzyme) [Burns 1979]; 19 mM for L-Thr (mutant strain DU-21) [Burns 1979]; 80 mM for L-Ser (mutant strain DU-21) [Burns 1979]; 90 mM for L-Ser (wild type enzyme) [Burns 1979]; 16 mM for L-threonine (in the presence of 5 mM AMP) [Simanshu 2006b]; 32 mM for L-threonine (in the presence of 5 mM CMP) [Simanshu 2006b]; 123 mM for L-threonine [Simanshu 2006b]
Specific activity in Salmonella enterica subsp. enterica serovar Typhimurium: 683 µmol/min/mg [Burns 1979]
Variants in Salmonella enterica subsp. enterica serovar Typhimurium: mutant with an activator site-deficient enzyme form, the Km for L-Thr is increased 4fold as compared with the wild type enzyme [Burns 1979]
Subunits in Salmonella enterica subsp. enterica serovar Typhimurium: tetramer (x * 36000, SDS-PAGE) [Kim 1982]; dimer (native structure) [Simanshu 2006b]; tetramer (in the complex with CMP) [Simanshu 2006b]
Molecular weight in Salmonella enterica subsp. enterica serovar Typhimurium: 36000 Da (x * 36000, SDS-PAGE) [Kim 1982]; 36000 Da (determined by SDS-PAGE) [Simanshu 2006a]; 45000 Da (determined by gel-filtration in the absence of CMP and AMP) [Simanshu 2006b]; 100000 Da (determined by gel-filtration in the presence of CMP) [Simanshu 2006b]; 120000 Da (determined by gel-filtration in the presence of AMP) [Simanshu 2006b]
pH optimum in Salmonella enterica subsp. enterica serovar Typhimurium: 8 (activity assay) [Simanshu 2006b]
Temperature optimum in Salmonella enterica subsp. enterica serovar Typhimurium: 25 °C (activity assay) [Simanshu 2006b]
Crystal structure in Salmonella enterica subsp. enterica serovar Typhimurium: two data sets of resolutions 2.2 A, crystal form I, and 1.7 A, crystal form II, are collected [Simanshu 2006a]; data for two crystal forms are collected to resolutions of 2.2 and 1.7 A, crystals obtainted in the presence of CMP diffract to a resolution of 3-3.5 A, in the presence of AMP poorly [Simanshu 2006b]
Cloning in Salmonella enterica subsp. enterica serovar Typhimurium: into the pRSETC vector for expression in Escherichia coli BL21DE3 pLysS cells [Simanshu 2006a, Simanshu 2006b]
Purification in Salmonella enterica subsp. enterica serovar Typhimurium: mutant strain DU-21 with an activator site-deficient enzyme form [Burns 1979]; using Ni-NTA resin [Simanshu 2006a]; using a nickel-nitrilotriacetic acid affinity column [Simanshu 2006b]
Names used in Salmonella enterica subsp. enterica serovar Typhimurium: tdcB [Simanshu 2006a]; threonine ammonia-lyase [Simanshu 2006a]; Threonine deaminase [Simanshu 2006a, Simanshu 2006b]

Protein in Mycolicibacterium smegmatis: ilvA (A0QX60) [Favrot 2018]
Natural substrates and products in Mycolicibacterium smegmatis: L-threonine -> 2-oxobutanoate + NH3 (the enzyme is involved in the biosynthesis of L-isoleucine) [Favrot 2018]
Substrates and products in Mycolicibacterium smegmatis: beta-chloro-L-alanine -> 3-chloro-2-oxopropionate + NH3 [Favrot 2018]; L-allo-threonine -> ? [Favrot 2018]; L-serine -> pyruvate + NH3 [Favrot 2018]; L-threonine -> 2-oxobutanoate + NH3 [Favrot 2018]
Cofactors in Mycolicibacterium smegmatis: pyridoxal 5'-phosphate (dependent on) [Favrot 2018]
Metals and ions in Mycolicibacterium smegmatis: Ca2+ (50 mM, 1.7fold activation) [Favrot 2018]; K+ (50 mM, 1.5fold activation) [Favrot 2018]; Li+ (50 mM, 1.5fold activation) [Favrot 2018]; Mg2+ (50 mM, 1.6fold activation) [Favrot 2018]; Na+ (50 mM, 1.5fold activation) [Favrot 2018]; NH4+ (50 mM, 1.75fold activation) [Favrot 2018]
Activators (+) in Mycolicibacterium smegmatis: L-valine (activator, (0-10 mM) leads to a nearly 50% increase in MsIlvA activity) [Favrot 2018]
Inhibitors (-) in Mycolicibacterium smegmatis: L-Cycloserine (powerful suicide inactivator that generates a covalent pyridoxal 5'-phosphate-isoxazole complex) [Favrot 2018]; L-isoleucine (less than 2% activity remains after addition of 0.5 mM L-isoleucine) [Favrot 2018]; L-valine [Favrot 2018]; Mn2+ (50 mM, 50% loss of activity) [Favrot 2018]
KM in Mycolicibacterium smegmatis: 1.66 mM for L-threonine (pH 8.0, 30°C) [Favrot 2018]; 2.86 mM for L-allo-threonine (pH 8.0, 30°C) [Favrot 2018]; 3.01 mM for beta-chloro-L-alanine (pH 8.0, 30°C) [Favrot 2018]; 106.3 mM for L-serine (pH 8.0, 30°C) [Favrot 2018]
kcat in Mycolicibacterium smegmatis: 5.69 s-1 for L-allo-threonine (pH 8.0, 30°C) [Favrot 2018]; 9.42 s-1 for L-threonine (pH 8.0, 30°C) [Favrot 2018]; 27.15 s-1 for beta-chloro-L-alanine (pH 8.0, 30°C) [Favrot 2018]; 32.59 s-1 for L-serine (pH 8.0, 30°C) [Favrot 2018]
kcat/KM in Mycolicibacterium smegmatis: 0.03 mM-1 s-1 for L-serine (pH 8.0, 30°C) [Favrot 2018]; 1.99 mM-1 s-1 for L-allo-threonine (pH 8.0, 30°C) [Favrot 2018]; 5.7 mM-1 s-1 for L-threonine (pH 8.0, 30°C) [Favrot 2018]; 9.02 mM-1 s-1 for beta-chloro-L-alanine (pH 8.0, 30°C) [Favrot 2018]
Function in Mycolicibacterium smegmatis: metabolism (the enzyme is involved in the biosynthesis of L-isoleucine) [Favrot 2018]
Variants in Mycolicibacterium smegmatis: K67A (inactive mutant enzyme, the mutant enzyme is not yellow, as observed for the wild-type enzyme) [Favrot 2018]; K67Q (inactive mutant enzyme, the mutant enzyme is not yellow, as observed for the wild-type enzyme) [Favrot 2018]
Subunits in Mycolicibacterium smegmatis: homotetramer [Favrot 2018]
Molecular weight in Mycolicibacterium smegmatis: 180000 Da (gel filtration) [Favrot 2018]
pH optimum in Mycolicibacterium smegmatis: 8 (assay at) [Favrot 2018]
pH range in Mycolicibacterium smegmatis: 6.8-8.9 (pH has no significant effect on activity) [Favrot 2018]
Temperature optimum in Mycolicibacterium smegmatis: 30 °C (assay at) [Favrot 2018]
Cloning in Mycolicibacterium smegmatis: expression in Escherichia coli [Favrot 2018]
Names used in Mycolicibacterium smegmatis: ilvA [Favrot 2018]; MSMEG3183 [Favrot 2018]; Threonine deaminase [Favrot 2018]

References:
[Kim 1982] Kim, S.S.; Datta, P. Chemical characterization of biodegradative threonine dehydratases from two enteric bacteria (1982), Biochim. Biophys. Acta, 706, 27-35.
[Saeki 1977] Saeki, Y.; Ito, S.; Shizuta, Y.; Hayaishi, O.; Kagamiyama, H.; Wada, H. Subunit structure of biodegradative threonine deaminase (1977), J. Biol. Chem., 252, 2206-2208.
[Shizuta 1976] Shizuta, Y.; Hayaishi, O. Regulation of biodegradative threonine deaminase (1976), Curr. Top. Cell. Regul., 11, 99-146.
[Koerner 1975] Koerner, K.; Rahimi-Laridjani, I.; Grimminger, H. Purification of biosynthetic threonine deaminase from Escherichia coli (1975), Biochim. Biophys. Acta, 397, 220-230.
[Kagan 1975] Kagan, Z.S.; Dorozhko, A.I.; Kovaleva, S.V.; Yakovleva, L.I. Studies of homogeneous biosynthetic L-threonine dehydratase from Escherichia coli K-12. Some kinetic properties and molecular multiplicity (1975), Biochim. Biophys. Acta, 403, 208-220.
[Luginbuhl 1974] Luginbuhl, G.H.; Hofler, J.G.; Decedue, C.J.; Burns, R.O. Biodegradative L-threonine deaminase of Salmonella typhimurium (1974), J. Bacteriol., 120, 559-561.
[Calhoun 1973] Calhoun, D.H.; Rimerman, R.A.; Hatfield, G.W. Threonine deaminase from Escherichia coli. I. Purification and properties (1973), J. Biol. Chem., 248, 3511-3516.
[Calhoun 1974] Calhoun, D.H.; Kuska, J.S.; Hatfield, G.W. Threonine deaminase from Escherichia coli. II. Maturation and physical properties of the enzyme from a mutant altered in its regulation of gene expression (1974), J. Biol. Chem., 250, 127-131.
[Grimminger 1973] Grimminger, H.; Rahimi-Laridjani, I.; Koerner, K.; Lingens, F. Purification of threonine deaminase from Escherichia coli (1973), FEBS Lett., 35, 273-275.
[Park 1979] Park, L.S.; Datta, P. Inhibition of Escherichia coli biodegradative threonine dehydratase by pyruvate (1979), J. Bacteriol., 138, 1026-1028.
[Burns 1979] Burns, R.O.; Hofler, J.G.; Luginbuhl, G.H. Threonine deaminase from Salmonella typhimurium. Substrate-specific patterns of inhibition in an activator site-deficient form of the enzyme (1979), J. Biol. Chem., 254, 1074-1079.
[Eisenstein 1991] Eisenstein, E. Cloning, expression, purification, and characterization of biosynthetic threonine deaminase from Escherichia coli (1991), J. Biol. Chem., 266, 5801-5807.
[Guillouet 1999] Guillouet, S.; Rodal, A.A.; An, G.H.; Lessard, P.A.; Sinskey, A.J. Expression of the Escherichia coli catabolic threonine dehydratase in Corynebacterium glutamicum and its effect on isoleucine production (1999), Appl. Environ. Microbiol., 65, 3100-3107.
[Hashiguchi 1997] Hashiguchi, K.; Kojima, H.; Sato, K.; Sano, K. Effects of an Escherichia coli ilvA mutant gene encoding feedback-resistant threonine deaminase on L-isoleucine production by Brevibacterium flavum (1997), Biosci. Biotechnol. Biochem., 61, 105-108.
[Gallagher 1998] Gallagher, D.T.; Gilliland, G.L.; Xiao, G.; Zondlo, J.; Fisher, K.E.; Chinchilla, D.; Eisenstein, E. Structure and control of pyridoxal phosphate dependent allosteric threonine deaminase (1998), Structure, 6, 465-475.
[Eisenstein 1995] Eisenstein, E. Allosteric regulation of biosynthetic threonine deaminase from Escherichia coli: effects of isoleucine and valine on active-site ligand binding and catalysis (1995), Arch. Biochem. Biophys., 316, 311-318.
[Guillouet 2001] Guillouet, S.; Rodal, A.A.; An, G.H.; Gorret, N.; Lessard, P.A.; Sinskey, A.J. Metabolic redirection of carbon flow toward isoleucine by expressing a catabolic threonine dehydratase in a threonine-overproducing Corynebacterium glutamicum (2001), Appl. Microbiol. Biotechnol., 57, 667-673.
[Wessel 2000] Wessel, P.M.; Graciet, E.; Douce, R.; Dumas, R. Evidence for two distinct effector-binding sites in threonine deaminase by site-directed mutagenesis, kinetic, and binding experiments (2000), Biochemistry, 39, 15136-15143.
[Halgand 2002] Halgand, F.; Wessel, P.M.; Laprevote, O.; Dumas, R. Biochemical and mass spectrometric evidence for quaternary structure modifications of plant threonine deaminase induced by isoleucine (2002), Biochemistry, 41, 13767-13773.
[Ebmeier 2004] Ebmeier, A.; Allison, L.; Cerutti, H.; Clemente, T. Evaluation of the Escherichia coli threonine deaminase gene as a selectable marker for plant transformation (2004), Planta, 218, 751-758.
[Garcia 2004] Garcia, E.L.; Mourad, G.S. A site-directed mutagenesis interrogation of the carboxy-terminal end of Arabidopsis thaliana threonine dehydratase/deaminase reveals a synergistic interaction between two effector-binding sites and contributes to the development of a novel selectable marker (2004), Plant Mol. Biol., 55, 121-134.
[Joshi 2006] Joshi, V.; Laubengayer, K.M.; Schauer, N.; Fernie, A.R.; Jander, G. Two Arabidopsis threonine aldolases are nonredundant and compete with threonine deaminase for a common substrate pool (2006), Plant Cell, 18, 3564-3575.
[Simanshu 2006a] Simanshu, D.K.; Chittori, S.; Savithri, H.S.; Murthy, M.R. Crystallization and preliminary X-ray crystallographic analysis of biodegradative threonine deaminase (TdcB) from Salmonella typhimurium (2006), Acta Crystallogr. Sect. F, 62, 275-278.
[Simanshu 2006b] Simanshu, D.K.; Savithri, H.S.; Murthy, M.R. Crystal structures of Salmonella typhimurium biodegradative threonine deaminase and its complex with CMP provide structural insights into ligand-induced oligomerization and enzyme activation (2006), J. Biol. Chem., 281, 39630-39641.
[Joshi 2010] Joshi, V.; Joung, J.G.; Fei, Z.; Jander, G. Interdependence of threonine, methionine and isoleucine metabolism in plants: accumulation and transcriptional regulation under abiotic stress (2010), Amino Acids, 39, 933-947.
[Chen 2013] Chen, L.; Chen, Z.; Zheng, P.; Sun, J.; Zeng, A.P. Study and reengineering of the binding sites and allosteric regulation of biosynthetic threonine deaminase by isoleucine and valine in Escherichia coli (2013), Appl. Microbiol. Biotechnol., 97, 2939-2949.
[Yu 2013] Yu, X.; Li, Y.; Wang, X. Molecular evolution of threonine dehydratase in bacteria (2013), PLoS ONE, 8, e80750.
[Favrot 2018] Favrot, L.; Amorim Franco, T.M.; Blanchard, J.S. Biochemical characterization of the threonine deaminase (2018), Biochemistry, 57, 6003-6012 .
[Wang 2018] Wang, Y.; Li, G.S.; Qiao, P.; Lin, L.; Xue, H.L.; Zhu, L.; Wu, M.B.; Lin, J.P.; Yang, L.R. Increased productivity of L-2-aminobutyric acid and total turnover number of NAD+/NADH in a one-pot system through enhanced thermostability of L-threonine deaminase (2018), Biotechnol. Lett., 40, 1551-1559 .